Organism: Homo sapiens
Source: HGNC, mainclass

Members (5):
1. MAN2A1, MAN2A2, MAN2B1, MAN2B2, MAN2C1

Category: Mannosidases alpha class 2